XYLT1
Organism: Homo sapiens

Complexes listed under this subunit:
- AMBP, XYLT1 [PDB; PDB:6ejc, PDB:6ejd, PDB:6ej9, PDB:6ej8, PDB:6ej7, PDB:6ejb, PDB:6eja]